Pathway: L-histidine biosynthesis
Organism: Trichodesmium erythraeum (strain IMS101)

Class: Amino-acid biosynthesis

Sub-pathway: L-histidine from 5-phospho-alpha-D-ribose 1-diphosphate
Step 4 of 9: 1-(5-phosphoribosyl)-5-[(5-phosphoribosylamino)methylideneamino] imidazole-4-carboxamide isomerase, gene hisA (Tery_3731), UniProt Q10Y87, EC 5.3.1.16
  1-(5-phospho-beta-D-ribosyl)-5-[(5-phospho-beta-D-ribosylamino)methylideneamino]imidazole-4-carboxamide = 5-[(5-phospho-1-deoxy-D-ribulos-1-ylimino)methylamino]-1-(5-phospho-beta-D-ribosyl)imidazole-4-carboxamide [RHEA:15469]
  Location: Cytoplasm
  Evidence for the pathway: by sequence model
Step 5 of 9: Imidazole glycerol phosphate synthase subunit HisH, gene hisH (Tery_2143), UniProt Q113E7, EC 4.3.2.10, 3.5.1.2
  5-[(5-phospho-1-deoxy-D-ribulos-1-ylimino)methylamino]-1-(5-phospho-beta-D-ribosyl)imidazole-4-carboxamide + L-glutamine = D-erythro-1-(imidazol-4-yl)glycerol 3-phosphate + 5-amino-1-(5-phospho-beta-D-ribosyl)imidazole-4-carboxamide + L-glutamate + H(+) [RHEA:24793]
  L-glutamine + H2O = L-glutamate + NH4(+) [RHEA:15889]
  Location: Cytoplasm
  Function: IGPS catalyzes the conversion of PRFAR and glutamine to IGP, AICAR and glutamate. The HisH subunit catalyzes the hydrolysis of glutamine to glutamate and ammonia as part of the synthesis of IGP and AICAR. The resulting ammonia molecule is channeled to the active site of HisF.
  Evidence for the pathway: by sequence model
Step 6 of 9: Imidazoleglycerol-phosphate dehydratase, gene hisB (Tery_2028), UniProt Q93DQ9, EC 4.2.1.19
  D-erythro-1-(imidazol-4-yl)glycerol 3-phosphate = 3-(imidazol-4-yl)-2-oxopropyl phosphate + H2O [RHEA:11040]
  Location: Cytoplasm
  Evidence for the pathway: by sequence model
Step 7 of 9: Histidinol-phosphate aminotransferase, gene hisC (Tery_4690), UniProt Q10VS0, EC 2.6.1.9
  L-histidinol phosphate + 2-oxoglutarate = 3-(imidazol-4-yl)-2-oxopropyl phosphate + L-glutamate [RHEA:23744]
  Cofactors: pyridoxal 5'-phosphate
  Evidence for the pathway: by sequence model
